UDP-N-acetylmuramoyl-L-alanyl-gamma-D-glutamyl-L-lysyl-D-alanyl-D-alanine carboxypeptidase
KEGG reaction R04611

Equation:
UDPMurNAc(oyl-L-Ala-D-gamma-Glu-L-Lys-D-Ala-D-Ala) + H2O <=> UDP-N-acetylmuramoyl-L-alanyl-D-glutamyl-L-lysyl-D-alanine + D-Alanine

Compounds:
H2O (C00001, H2O)
D-Alanine (C00133, C3H7NO2)
UDPMurNAc(oyl-L-Ala-D-gamma-Glu-L-Lys-D-Ala-D-Ala) (C04702, C40H65N9O26P2)
UDP-N-acetylmuramoyl-L-alanyl-D-glutamyl-L-lysyl-D-alanine (C06432, C37H60N8O25P2)

Substrate-product pairs:
D-Alanine / UDPMurNAc(oyl-L-Ala-D-gamma-Glu-L-Lys-D-Ala-D-Ala) (RC00064)
UDPMurNAc(oyl-L-Ala-D-gamma-Glu-L-Lys-D-Ala-D-Ala) / UDP-N-acetylmuramoyl-L-alanyl-D-glutamyl-L-lysyl-D-alanine (RC00141)

Enzymes:
3.4.12.7 Transferred to (EC 3.4.17.8)
